MNXR166929: reaction in the MetaNetX namespace

Reaction: tetracosanoate + sphinganine = N-tetracosanoylsphinganine + H2O
Mass and charge balanced.
Compounds:
- tetracosanoate (MNXM3297; chebi:31014), C24H47O2, charge -1, SMILES CCCCCCCCCCCCCCCCCCCCCCCC(=O)[O-]
- sphinganine (MNXM733692; chebi:57817), C18H40NO2, charge 1, SMILES CCCCCCCCCCCCCCC[C@@H](O)[C@@H]([NH3+])CO
- N-tetracosanoylsphinganine (MNXM64020; chebi:52961), C42H85NO3, charge 0, SMILES CCCCCCCCCCCCCCCCCCCCCCCC(=O)N[C@@H](CO)[C@H](O)CCCCCCCCCCCCCCC
- H2O (WATER; mnx:WATER), H2O, charge 0, SMILES [H]O[H]

The same reaction in each source database:
- Rhea 33843: N-tetracosanoylsphinganine + H2O = tetracosanoate + sphinganine
